69 reactions in ModelSEED biochemistry, ordered through shared intermediates.

1. rxn00178 | Acetyl-CoA:acetyl-CoA C-acetyltransferase | 2 Acetyl-CoA <=> CoA + Acetoacetyl-CoA | EC 2.3.1.9; dG'0 5.7 +/- 0.6 kcal/mol (openTECR)
2. rxn01451 | (S)-3-Hydroxybutanoyl-CoA:NAD+ oxidoreductase | NAD + (S)-3-Hydroxybutyryl-CoA <=> NADH + H+ + Acetoacetyl-CoA | EC 1.1.1.211, 1.1.1.35; dG'0 2.1 +/- 1.7 kcal/mol (openTECR)
3. rxn00994 | Butanoyl-CoA:acetoacetate CoA-transferase | Butyryl-CoA + Acetoacetate <=> Butyrate + Acetoacetyl-CoA | EC 2.8.3.9; dG'0 2.8 +/- 1.5 kcal/mol (dGPredictor)
4. rxn00314 | N2-(D-1-carboxylethyl)-L-lysine:NADP+ oxidoreductase (L-lysine-forming) | H2O + NADP + Lysopine <=> NADPH + Pyruvate + L-Lysine + H+ | EC 1.5.1.16
5. rxn00310 | L-lysine:oxygen 2-oxidoreductase (deaminating) | H2O + O2 + L-Lysine => NH3 + H2O2 + 2-Oxo-6-aminocaproate | EC 1.4.3.14
6. rxn02916 | R04175 | 2-Oxo-6-aminocaproate => H2O + H+ + delta1-Piperideine-2-carboxylate
7. rxn01578 | L-Pipecolate:NAD+ 2-oxidoreductase | NAD + L-Pipecolate <=> NADH + 2 H+ + delta1-Piperideine-2-carboxylate | EC 1.5.1.1, 1.5.1.21; dG'0 3.0 +/- 1.6 kcal/mol (dGPredictor)
8. rxn01579 | L-Pipecolate:NADP+ 2-oxidoreductase | NADP + L-Pipecolate <=> NADPH + 2 H+ + delta1-Piperideine-2-carboxylate | EC 1.5.1.1, 1.5.1.21; dG'0 2.8 +/- 0.3 kcal/mol (openTECR)
9. rxn00510 | N6-(L-1,3-Dicarboxypropyl)-L-lysine:NAD+ oxidoreductase (L-lysine-forming) | H2O + NAD + Saccharopine <=> NADH + 2-Oxoglutarate + L-Lysine + H+ | EC 1.5.1.7; dG'0 8.7 +/- 0.0 kcal/mol (openTECR)
10. rxn00311 | L-lysine,NADPH:oxygen oxidoreductase (6-hydroxylating) | NADPH + O2 + L-Lysine => H2O + NADP + N6-Hydroxy-L-lysine | EC 1.14.13.59
11. rxn02266 | Acetyl-CoA:N6-hydroxy-L-lysine 6-acetyltransferase | Acetyl-CoA + N6-Hydroxy-L-lysine <=> CoA + N6-Acetyl-N6-hydroxylysine | EC 2.3.1.102
12. rxn39999 | citrate:N6-acetyl-N6-hydroxy-L-lysine ligase (AMP-forming) | ATP + Citrate + N6-Acetyl-N6-hydroxylysine <=> PPi + AMP + H+ + N1-citryl-N6-acetyl-N6-hydroxy-L-lysine | EC 6.3.2.38; dG'0 -8.8 +/- 0.7 kcal/mol (eQuilibrator)
13. rxn40000 | N2-citryl-N6-acetyl-N6-hydroxy-L-lysine:N6-acetyl-N6-hydroxy-L-lysine ligase (AMP-forming) | ATP + N6-Acetyl-N6-hydroxylysine + N1-citryl-N6-acetyl-N6-hydroxy-L-lysine <=> PPi + AMP + H+ + Aerobactin | EC 6.3.2.39; dG'0 -8.6 +/- 0.5 kcal/mol (eQuilibrator)
14. rxn00511 | N6-(L-1,3-Dicarboxypropyl)-L-lysine:NADP+ oxidoreductase (L-lysine-forming) | H2O + NADP + Saccharopine <=> NADPH + 2-Oxoglutarate + L-Lysine + H+ | EC 1.5.1.8; dG'0 8.9 +/- 2.1 kcal/mol (dGPredictor)
15. rxn00312 | L-Lysine:oxygen 2-oxidoreductase (decarboxylating) | O2 + L-Lysine => H2O + CO2 + 5-Aminopentanamide | EC 1.13.12.2
16. rxn01630 | 5-Aminopentanamide amidohydrolase | H2O + 5-Aminopentanamide <=> NH3 + 5-Aminopentanoate | EC 3.5.1.30; dG'0 -2.9 +/- 0.6 kcal/mol (eQuilibrator)
17. rxn01631 | 5-Aminopentanoate:2-oxoglutarate aminotransferase | 2-Oxoglutarate + 5-Aminopentanoate <=> L-Glutamate + 5-Oxopentanoate | EC 2.6.1.48; dG'0 -0.1 +/- 0.5 kcal/mol (eQuilibrator)
18. rxn01729 | glutarate-semialdehyde:NAD+ oxidoreductase | H2O + NAD + 5-Oxopentanoate => NADH + 2 H+ + Glutarate | EC 1.2.1.20; dG'0 -8.9 +/- 0.4 kcal/mol (eQuilibrator)
19. rxn01730 | Glutarate:CoA ligase (ADP-forming) | ATP + CoA + Glutarate <=> ADP + Phosphate + Glutaryl-CoA | EC 6.2.1.6; dG'0 -0.3 +/- 1.5 kcal/mol (dGPredictor)
20. rxn06172 | Glutaryl-CoA:(acceptor) 2,3-oxidoreductase (decarboxylating) | Glutaryl-CoA + A <=> CO2 + Crotonyl-CoA + AH2 | EC 1.3.99.7
21. rxn00868 | Butanoyl-CoA:(acceptor) 2,3-oxidoreductase | NADH + H+ + Crotonyl-CoA => NAD + Butyryl-CoA | EC 1.3.1.44, 1.3.8.1; dG'0 -13.7 +/- 0.7 kcal/mol (eQuilibrator)
22. rxn01662 | N6-(L-1,3-Dicarboxypropyl)-L-lysine:NAD+ oxidoreductase | H2O + NAD + Saccharopine <=> NADH + L-Glutamate + H+ + Allysine | EC 1.5.1.9
23. rxn02226 | L-2-Aminoadipate-6-semialdehyde:NAD+ 6-oxidoreductase | H2O + NAD + Allysine => NADH + 2 H+ + L-2-Aminoadipate | EC 1.2.1.31
24. rxn01423 | L-2-aminoadipate:2-oxoglutarate aminotransferase | 2-Oxoglutarate + L-2-Aminoadipate <=> L-Glutamate + 2-Oxoadipate | EC 2.6.1.39; dG'0 -0.2 +/- 0.0 kcal/mol (openTECR)
25. rxn11955 | 2-Oxoadipate:lipoamde 2-oxidoreductase(decarboxylating and acceptor-succinylating) | Lipoamide + 2-Oxoadipate <=> CO2 + S-Glutaryldihydrolipoamide-E | EC 1.2.4.2
26. rxn01663 | N6-(L-1,3-Dicarboxypropyl)-L-lysine:NADP+ oxidoreductase | H2O + NADP + Saccharopine <=> NADPH + L-Glutamate + H+ + Allysine | EC 1.5.1.10
27. rxn02227 | L-2-Aminoadipate-6-semialdehyde:NADP+ 6-oxidoreductase | H2O + NADP + Allysine => NADPH + 2 H+ + L-2-Aminoadipate | EC 1.2.1.31
28. rxn02167 | (S)-3-Hydroxybutanoyl-CoA hydro-lyase | (S)-3-Hydroxybutyryl-CoA <=> H2O + Crotonyl-CoA | EC 4.2.1.-, 4.2.1.17, 4.2.1.55; dG'0 0.8 +/- 0.3 kcal/mol (openTECR)
29. rxn16586 | butanoyl-CoA:NADP+ 2,3-oxidoreductase | NADPH + H+ + Crotonyl-CoA => NADP + Butyryl-CoA | EC 1.3.1.38, 1.3.1.86; dG'0 -13.7 +/- 0.7 kcal/mol (eQuilibrator)
30. rxn02350 | 4-Trimethylammoniobutanal:NAD+ 1-oxidoreductase | H2O + NAD + 4-Trimethylammoniobutanal => NADH + 2 H+ + gamma-butyrobetaine | EC 1.2.1.3, 1.2.1.47; dG'0 -8.2 +/- 0.4 kcal/mol (eQuilibrator)
31. rxn01727 | 4-Trimethylammoniobutanoate,2-oxoglutarate:oxygen oxidoreductase (3-hydroxylating) | O2 + 2-Oxoglutarate + gamma-butyrobetaine => CO2 + Succinate + Carnitine | EC 1.14.11.1
32. rxn02351 | R03284 | Glycine + 4-Trimethylammoniobutanal <=> 3-Hydroxy-N6,N6,N6-trimethyl-L-lysine | EC 4.1.2.-; dG'0 -0.1 +/- 0.5 kcal/mol (eQuilibrator)
33. rxn06515 | R03875 | S-Adenosyl-L-methionine + Protein lysine <=> S-Adenosyl-homocysteine + H+ + Protein N6-methyl-L-lysine | EC 2.1.1.43, 2.1.1.59, 2.1.1.60
34. rxn06804 | S-adenosyl-L-methionine:cytochrome-c-L-lysine N6-methyltransferase | S-Adenosyl-L-methionine + Protein N6-methyl-L-lysine <=> S-Adenosyl-homocysteine + H+ + Protein N6,N6-dimethyl-L-lysine | EC 2.1.1.43, 2.1.1.59, 2.1.1.60
35. rxn06805 | S-adenosyl-L-methionine:cytochrome-c-L-lysine N6-methyltransferase | S-Adenosyl-L-methionine + Protein N6,N6-dimethyl-L-lysine <=> S-Adenosyl-homocysteine + H+ + Protein N6,N6,N6-trimethyl-L-lysine | EC 2.1.1.43, 2.1.1.59, 2.1.1.60
36. rxn11598 | R04313 | N6,N6,N6-Trimethyl-L-lysine + 2 Protein <=> 2 H2O + Protein N6,N6,N6-trimethyl-L-lysine | EC 3.4.-.-
37. rxn39395 | GTP:5-hydroxy-L-lysine O-phosphotransferase | GTP + L-Hydroxylysine <=> GDP + H+ + 5-Phosphonooxy-L-lysine | dG'0 0.8 +/- 0.6 kcal/mol (eQuilibrator)
38. rxn40116 | (5R)-5-phosphonooxy-L-lysine phosphate-lyase (deaminating; (S)-2-amino-6-oxohexanoate-forming) | H2O + 5-Phosphonooxy-L-lysine => Phosphate + NH3 + Allysine | EC 4.2.3.134; dG'0 -10.0 +/- 0.6 kcal/mol (eQuilibrator)
39. rxn00316 | acetyl-CoA:L-lysine N6-acetyltransferase | Acetyl-CoA + L-Lysine <=> CoA + H+ + N6-Acetyl-L-lysine | EC 2.3.1.-; dG'0 -6.0 +/- 0.6 kcal/mol (eQuilibrator)
40. rxn00318 | N6-acetyl-L-lysine amidohydrolase | H2O + N6-Acetyl-L-lysine <=> Acetate + L-Lysine | EC 3.5.1.17; dG'0 -1.1 +/- 0.6 kcal/mol (eQuilibrator)
41. rxn00320 | lysine racemase | L-Lysine <=> D-Lysine | EC 5.1.1.5, 5.1.1.9; dG'0 -0.0 +/- 0.0 kcal/mol (openTECR)
42. rxn02045 | D-2,6-Diaminohexanoic acid 5,6-aminomutase | D-Lysine <=> 2,5-Diaminohexanoate | EC 5.4.3.4; dG'0 -0.3 +/- 0.7 kcal/mol (eQuilibrator)
43. rxn03204 | 2,5-Diaminohexanoate:NAD+ oxidoreductase (deaminating) | H2O + NAD + 2,5-Diaminohexanoate <=> NADH + NH3 + H+ + 2-Amino-5-oxohexanoate | EC 1.4.1.12; dG'0 8.8 +/- 0.5 kcal/mol (eQuilibrator)
44. rxn03205 | 2,5-Diaminohexanoate:NADP+ oxidoreductase (deaminating) | H2O + NADP + 2,5-Diaminohexanoate <=> NADPH + NH3 + H+ + 2-Amino-5-oxohexanoate | EC 1.4.1.12; dG'0 8.8 +/- 0.5 kcal/mol (eQuilibrator)
45. rxn00321 | L-Lysine 2,3-aminomutase | L-Lysine <=> L-beta-Lysine | EC 5.4.3.2; dG'0 -1.1 +/- 0.1 kcal/mol (openTECR)
46. rxn02344 | (3S)-3,6-Diaminohexanoate 5,6-aminomutase | L-beta-Lysine <=> (3S,5S)-3,5-Diaminocaproate | EC 5.4.3.3; dG'0 2.4 +/- 0.7 kcal/mol (eQuilibrator)
47. rxn02403 | L-erythro-3,5-diaminohexanoate:NAD+ oxidoreductase (deaminating) | H2O + NAD + (3S,5S)-3,5-Diaminocaproate <=> NADH + NH3 + H+ + (S)-5-Amino-3-oxohexanoate | EC 1.4.1.11; dG'0 3.3 +/- 1.2 kcal/mol (openTECR)
48. rxn40325 | unnamed reaction | Acetyl-CoA + (S)-5-Amino-3-oxohexanoate <=> Acetoacetate + L-3-Aminobutyryl-CoA | dG'0 -0.9 +/- 0.6 kcal/mol (eQuilibrator)
49. rxn02170 | L-3-Aminobutyryl-CoA ammonia-lyase | L-3-Aminobutyryl-CoA <=> NH3 + Crotonyl-CoA | EC 4.3.1.14; dG'0 -0.3 +/- 0.7 kcal/mol (eQuilibrator)
50. rxn00322 | L-lysine carboxy-lyase (cadaverine-forming) | L-Lysine + H+ => CO2 + Cadaverine | EC 4.1.1.18
51. rxn02605 | R03666 | Cadaverine => Piperideine
52. rxn01186 | Acetyl-phosphate:L-lysine N6-acetyltransferase | L-Lysine + Acetylphosphate => Phosphate + H+ + N6-Acetyl-L-lysine | EC 2.3.1.32; dG'0 -8.3 +/- 0.6 kcal/mol (eQuilibrator)
53. rxn02830 | N6-Acetyl-L-lysine:2-oxoglutarate aminotransferase | 2-Oxoglutarate + N6-Acetyl-L-lysine <=> L-Glutamate + 2-Oxo-6-acetamidocaproate | EC 2.6.1.-, 2.6.1.65; dG'0 -0.3 +/- 0.5 kcal/mol (eQuilibrator)
54. rxn02893 | R04142 | H2O + NAD + 2-Oxo-6-acetamidocaproate => NADH + CO2 + H+ + 5-Acetamidopentanoate | EC 1.1.1.-, 1.2.4.-
55. rxn01632 | 5-Acetamidopentanoate amidohydrolase | H2O + 5-Acetamidopentanoate <=> Acetate + 5-Aminopentanoate | EC 3.5.1.-, 3.5.1.63; dG'0 -1.5 +/- 0.5 kcal/mol (eQuilibrator)
56. rxn02915 | 6-Acetamido-2-oxohexanoate amidohydrolase | H2O + 2-Oxo-6-acetamidocaproate <=> Acetate + 2-Oxo-6-aminocaproate | EC 3.5.1.17; dG'0 -2.8 +/- 0.6 kcal/mol (eQuilibrator)
57. rxn01580 | L-Pipecolate:oxygen 1,6-oxidoreductase | O2 + L-Pipecolate => H2O2 + H+ + delta1-Piperideine-6-L-carboxylate | EC 1.5.3.7
58. rxn01581 | L-Pipecolate:(acceptor) 1,6-oxidoreductase | H+ + delta1-Piperideine-6-L-carboxylate + FADH2 => FAD + L-Pipecolate | EC 1.5.99.3
59. rxn02422 | GTP:5-hydroxy-L-lysine O-phosphotransferase | GTP + 5-Hydroxylysine <=> GDP + 5-Phosphonooxy-L-lysine | EC 2.7.1.81
60. rxn02423 | UDPgalactose:procollagen-5-hydroxy-L-lysine D-galactosyltransferase | UDP-galactose + 5-Hydroxylysine <=> UDP + H+ + Procollagen 5-(D-galactosyl)-L-lysine | EC 2.4.1.50
61. rxn02469 | N6,N6,N6-Trimethyl-L-lysine,2-oxoglutarate:oxygen oxidoreductase (3-hydroxylating) | O2 + 2-Oxoglutarate + N6,N6,N6-Trimethyl-L-lysine => CO2 + Succinate + 3-Hydroxy-N6,N6,N6-trimethyl-L-lysine | EC 1.14.11.8
62. rxn06370 | Protein lysine,2-oxoglutarate:oxygen oxidoreductase (5-hydroxylating) | O2 + 2-Oxoglutarate + Protein lysine <=> CO2 + Succinate + 5-Hydroxylysine | EC 1.14.11.4
63. rxn11960 | Glutaryl-CoA:dihydrolipoamide S-succinyltransferase | Glutaryl-CoA + Dihydrolipoamide <=> CoA + H+ + S-Glutaryldihydrolipoamide-E | EC 2.3.1.61
64. rxn11968 | D-Lysine:2-oxocarboxylate aminotransferase | D-Lysine + 2-Oxo acid <=> 2-Oxo-6-aminocaproate + D-Amino acid | EC 2.6.1.21
65. rxn15330 | 4-Trimethylammoniobutanoate,2-oxoglutarate:oxygen oxidoreductase (3-hydroxylating) | O2 + 2-Oxoglutarate + gamma-butyrobetaine => CO2 + Succinate + D-Carnitine | EC 1.14.11.1
66. rxn39315 | 2-Oxoadipate:lipoamde 2-oxidoreductase(decarboxylating and acceptor-succinylating) | H+ + 2-Oxoadipate + Enzyme N6-(lipoyl)lysine <=> CO2 + S-Glutaryldihydrolipoamide-E
67. rxn39339 | 4-Trimethylammoniobutanoate,2-oxoglutarate:oxygen oxidoreductase (3-hydroxylating) | O2 + 2-Oxoglutarate + gamma-butyrobetaine => CO2 + Succinate + Carnitine
68. rxn39343 | glutaryl-CoA:electron-transfer flavoprotein 2,3-oxidoreductase (decarboxylating) | Glutaryl-CoA + Electron-transferring flavoprotein <=> CO2 + Crotonyl-CoA + Reduced electron-transferring flavoprotein
69. rxn39347 | Glutaryl-CoA:dihydrolipoamide S-succinyltransferase | Glutaryl-CoA + Enzyme N6-(dihydrolipoyl)lysine <=> CoA + S-Glutaryldihydrolipoamide-E

These steps belong to the KEGG pathway Lysine degradation.